Pathway: peptidoglycan biosynthesis
Organism: Streptococcus pneumoniae (strain ATCC 700669 / Spain 23F-1)

Class: Cell wall biogenesis

Member: D-alanine--D-alanine ligase, gene ddl (SPN23F16720), UniProt B8ZM66, EC 6.3.2.4
  2 D-alanine + ATP = D-alanyl-D-alanine + ADP + phosphate + H(+) [RHEA:11224]
  Cofactors: Mg(2+), Mn(2+)
  Location: Cytoplasm
  Function: Cell wall formation.
  Evidence for the pathway: by sequence model
Member: Phospho-N-acetylmuramoyl-pentapeptide-transferase, gene mraY (SPN23F03090), UniProt B8ZL54, EC 2.7.8.13
  UDP-N-acetyl-alpha-D-muramoyl-L-alanyl-gamma-D-glutamyl-L-lysyl-D-alanyl-D-alanine + di-trans,octa-cis-undecaprenyl phosphate = Mur2Ac(oyl-L-Ala-gamma-D-Glu-L-Lys-D-Ala-D-Ala)-di-trans,octa-cis-undecaprenyl diphosphate + UMP [RHEA:21920]
  Cofactors: Mg(2+)
  Location: Cell membrane; Multi-pass membrane protein
  Evidence for the pathway: by sequence model
Member: UDP-N-acetylenolpyruvoylglucosamine reductase, gene murB (SPN23F13540), UniProt B8ZKN7, EC 1.3.1.98
  UDP-N-acetyl-alpha-D-muramate + NADP(+) = UDP-N-acetyl-3-O-(1-carboxyvinyl)-alpha-D-glucosamine + NADPH + H(+) [RHEA:12248]
  Cofactors: FAD
  Location: Cytoplasm
  Function: Cell wall formation.
  Evidence for the pathway: by sequence model
Member: UDP-N-acetylmuramate--L-alanine ligase, gene murC (SPN23F14850), UniProt B8ZLC2, EC 6.3.2.8
  UDP-N-acetyl-alpha-D-muramate + L-alanine + ATP = UDP-N-acetyl-alpha-D-muramoyl-L-alanine + ADP + phosphate + H(+) [RHEA:23372]
  Location: Cytoplasm
  Evidence for the pathway: by sequence model
Member: UDP-N-acetylmuramoylalanine--D-glutamate ligase, gene murD (SPN23F06220), UniProt B8ZMZ6, EC 6.3.2.9
  UDP-N-acetyl-alpha-D-muramoyl-L-alanine + D-glutamate + ATP = UDP-N-acetyl-alpha-D-muramoyl-L-alanyl-D-glutamate + ADP + phosphate + H(+) [RHEA:16429]
  Location: Cytoplasm
  Evidence for the pathway: by sequence model
Member: UDP-N-acetylglucosamine--N-acetylmuramyl-(pentapeptide) pyrophosphoryl-undecaprenol N-acetylglucosamine transferase, gene murG (SPN23F06230), UniProt B8ZMZ7, EC 2.4.1.227
  Mur2Ac(oyl-L-Ala-gamma-D-Glu-L-Lys-D-Ala-D-Ala)-di-trans,octa-cis-undecaprenyl diphosphate + UDP-N-acetyl-alpha-D-glucosamine = beta-D-GlcNAc-(1->4)-Mur2Ac(oyl-L-Ala-gamma-D-Glu-L-Lys-D-Ala-D-Ala)-di-trans,octa-cis-undecaprenyl diphosphate + UDP + H(+) [RHEA:23192]
  Location: Cell membrane; Peripheral membrane protein; Cytoplasmic side
  Evidence for the pathway: by sequence model
Member: Glutamate racemase, gene murI (SPN23F18940), UniProt B8ZNI5, EC 5.1.1.3
  L-glutamate = D-glutamate [RHEA:12813]
  Evidence for the pathway: by sequence model
